Pathway figure: Updates on the Functions and Molecular Mechanisms of the Genes Involved in Aspergillus flavus Development and Biosynthesis of Aflatoxins
Paper: Updates on the Functions and Molecular Mechanisms of the Genes Involved in Aspergillus flavus Development and Biosynthesis of Aflatoxins. Elisabeth Tumukunde, et al. J Fungi (Basel). 2021 Aug;7(8):666. PMC8401812, F1
Possible Homo sapiens genes, matched automatically to the figure's text: CDC42

Caption: Illustration of the HOG-MAPK signaling pathway in A. flavus. PbsB integrates signals from two major independent upstream osmosensing mechanisms, which leads to the activation of specific MAPKKKs. Under osmostress, activated PbsB activates the SakA (HogA) MAPK, which induces a set of osmoadaptive responses.
